MNXR196165: 3'-phosphoadenylyl-sulfate:3-methylthiopropyl-desulfoglucosinolate sulfotransferase

Reaction: adenosine 3',5'-bisphosphate (MNXM1103458) + glucoiberverin(1-) (MNXM1371926) + H(+) (MNXM1) = 3'-phosphoadenylyl sulfate (MNXM1104555) + 3-Methylthiopropyl-desulfoglucosinolate (MNXM1370905)
Mass and charge balanced.
EC numbers: 2.8.2.-; 2.8.2.38 (aliphatic desulfoglucosinolate sulfotransferase)

The same reaction in each source database:
- MetaCyc RXN-2209: 3'-phosphoadenylyl-sulfate + 3-(methylsulfanyl)propyl-desulfoglucosinolate => adenosine 3',5'-bisphosphate + H+ + glucoiberverin
- ModelSEED rxn14133 (3'-phosphoadenylyl-sulfate:3-methylthiopropyl-desulfoglucosinolate sulfotransferase; 3'-phosphoadenylyl-sulfate:3-methylthiopropyl-desulfoglucosinolatesulfotransferase; R08669): 3-phosphoadenylylsulfate + 3-Methylthiopropyl-desulfoglucosinolate = Adenosine 3-5-bisphosphate + H+ + Glucoiberverin
